 (BioModels BIOMD0000001086): Reactions with no subsystem (part 3 of 3)
Organism: an unnamed organism
444 reactions and 318 genes.

271. Ribose-5-phosphate isomerase (RPI), EC 5.3.1.6
   Alpha-D-Ribose 5-phosphate <-> D-Ribulose 5-phosphate  (cytosol)
   Genes: SK141_RS05205

272. Ribulose 5-phosphate 3-epimerase (RPE), EC 5.1.3.1
   D-Ribulose 5-phosphate <-> D-Xylulose 5-phosphate  (cytosol)
   Genes: SK141_RS01160

273. ru5p__D synthase (RBT5PS)
   H+ + NADPH + D-Ribulose 5-phosphate -> NADP+ + D-Ribitol-5-phosphate  (cytosol)
   Genes: SK141_RS04770

274. cdprbtl synthase (CDPRBTLS)
   CTP + H+ + D-Ribitol-5-phosphate -> CDPribitol + Diphosphate  (cytosol)
   Genes: SK141_RS04775

275. Phosphoribosylpyrophosphate synthetase (PRPPS), EC 2.7.6.1
   ATP + Alpha-D-Ribose 5-phosphate -> AMP + H+ + 5-Phospho-alpha-D-ribose 1-diphosphate  (cytosol)
   Genes: SK141_RS03995 or SK141_RS00135

276. Ribokinase (RBK), EC 2.7.1.15
   ATP + D-Ribose <-> ADP + H+ + Alpha-D-Ribose 5-phosphate  (cytosol)

277. Succinyl-CoA synthetase (ADP-forming) (SUCOAS), EC 6.2.1.5
   ATP + CoA + Succinate <-> ADP + Phosphate + Succinyl-CoA  (cytosol)
   Genes: SK141_RS00150

278. Homoserine O-succinyltransferase (HSST), EC 2.3.1.46
   L-Homoserine + Succinyl-CoA -> CoA + O-Succinyl-L-homoserine  (cytosol)
   Genes: SK141_RS01845

279. GTP cyclohydrolase I (GTPCI), EC 3.5.4.16
   GTP + H2O <-> 2-Amino-4-hydroxy-6-(erythro-1,2,3-trihydroxypropyl)dihydropteridine triphosphate + Formate + H+  (cytosol)
   Genes: SK141_RS01065

280. Alkaline phosphatase  Dihydroneopterin (AKP1), EC 3.1.3.1
   2-Amino-4-hydroxy-6-(erythro-1,2,3-trihydroxypropyl)dihydropteridine triphosphate + 3 H2O -> Dihydroneopterin + 2 H+ + 3 Phosphate  (cytosol)

281. Dihydroneopterin aldolase (DHNPA_1)
   Dihydroneopterin -> 2 Amino 4 hydroxy 6 hydroxymethyl 7 8 dihydropteridine + Glycolaldehyde  (cytosol)
   Genes: SK141_RS01070

282. 2-amino-4-hydroxy-6-hydroxymethyldihydropteridine diphosphokinase (HPPK)
   2 Amino 4 hydroxy 6 hydroxymethyl 7 8 dihydropteridine + ATP -> 2 Amino 4 hydroxy 6 hydroxymethyl 7 8 dihydropteridine diphosphate + AMP + H+  (cytosol)
   Genes: SK141_RS01070

283. Anthranilate synthase (ANS), EC 4.1.3.27
   Chorismate + L-Glutamine -> Anthranilate + L-Glutamate + H+ + Pyruvate  (cytosol)
   Genes: SK141_RS06910 and SK141_RS06915

284. CTP synthase (glutamine) (CTPS2), EC 6.3.4.2
   ATP + L-Glutamine + H2O + UTP -> ADP + CTP + L-Glutamate + 2 H+ + Phosphate  (cytosol)
   Genes: SK141_RS01710

285. Nucleoside-diphosphate kinase (ATP:CDP) (NDPK3), EC 2.7.4.6
   ATP + CDP <-> ADP + CTP  (cytosol)
   Genes: SK141_RS08300

286. Ribonucleoside triphosphate reductase  CTP (RNTR3), EC 1.17.4.2
   CTP + Reduced thioredoxin -> DCTP + H2O + Oxidized thioredoxin  (cytosol)
   Genes: SK141_RS08635 or SK141_RS03120

287. Nucleoside-diphosphate kinase (ATP:dCDP) (NDPK7), EC 2.7.4.6
   ATP + DCDP <-> ADP + DCTP  (cytosol)
   Genes: SK141_RS08300

288. Thioredoxin reductase (NADPH) (TRDR), EC 1.6.4.5, 1.8.1.9
   H+ + NADPH + Oxidized thioredoxin -> NADP+ + Reduced thioredoxin  (cytosol)
   Genes: SK141_RS05805

289. Ribonucleoside triphosphate reductase  ATP (RNTR1), EC 1.17.4.2
   ATP + Reduced thioredoxin -> DATP + H2O + Oxidized thioredoxin  (cytosol)
   Genes: SK141_RS08635 or SK141_RS03120

290. Ribonucleoside triphosphate reductase  GTP (RNTR2), EC 1.17.4.2
   GTP + Reduced thioredoxin -> DGTP + H2O + Oxidized thioredoxin  (cytosol)
   Genes: SK141_RS08635 or SK141_RS03120

291. Nucleoside-diphosphate kinase (ATP:dGDP) (NDPK5), EC 2.7.4.6
   ATP + DGDP <-> ADP + DGTP  (cytosol)
   Genes: SK141_RS08300

292. Nucleoside triphosphate tripolyhydrolase (NTPTP1), EC 3.1.5.1
   DGTP + H2O -> Deoxyguanosine + Inorganic triphosphate  (cytosol)
   Genes: SK141_RS05485

293. Adenylate kinase (Inorganic triphosphate) (ADK2), EC 2.7.4.3
   AMP + Inorganic triphosphate <-> ADP + Diphosphate  (cytosol)
   Genes: SK141_RS08495

294. Ribonucleoside triphosphate reductase  UTP (RNTR4), EC 1.17.4.2
   Reduced thioredoxin + UTP -> DUTP + H2O + Oxidized thioredoxin  (cytosol)
   Genes: SK141_RS08635 or SK141_RS03120

295. Nucleoside-diphosphate kinase (ATP:dUDP) (NDPK6), EC 2.7.4.6
   ATP + DUDP <-> ADP + DUTP  (cytosol)
   Genes: SK141_RS08300

296. DUTP diphosphatase (DUTPDP), EC 3.6.1.-, 3.6.1.23, 3.6.1.9
   DUTP + H2O -> DUMP + H+ + Diphosphate  (cytosol)
   Genes: SK141_RS00110

297. DCMP deaminase (DCMPDA), EC 3.5.4.12
   DCMP + H2O + H+ <-> DUMP + Ammonium  (cytosol)
   Genes: SK141_RS02225

298. Uridylate kinase (dUMP) (URIDK2r), EC 2.7.4.13, 2.7.4.4, 2.7.4.9
   ATP + DUMP <-> ADP + DUDP  (cytosol)
   Genes: SK141_RS05415

299. Thymidylate synthase (TMDS), EC 2.1.1.45
   DUMP + 5,10-Methylenetetrahydrofolate -> 7,8-Dihydrofolate + DTMP  (cytosol)
   Genes: SK141_RS05965

300. Folate reductase (FOLR2), EC 1.5.1.3
   Folate + NADPH <-> 7,8-Dihydrofolate + NADP+  (cytosol)
   Genes: SK141_RS07480 or SK141_RS06335

301. DTMP kinase (DTMPK), EC 2.7.4.12, 2.7.4.13, 2.7.4.9
   ATP + DTMP <-> ADP + DTDP  (cytosol)
   Genes: SK141_RS05415

302. Nucleoside-diphosphate kinase (ATP:dTDP) (NDPK4), EC 2.7.4.6
   ATP + DTDP <-> ADP + DTTP  (cytosol)
   Genes: SK141_RS08300

303. 5'-nucleotidase (dTMP) (NTD5), EC 3.1.3.35, 3.1.3.5, 3.1.3.89
   DTMP + H2O -> Phosphate + Thymidine  (cytosol)
   Genes: SK141_RS09110

304. Thymidine kinase (ATP:thymidine) (TMDK1), EC 2.7.1.145, 2.7.1.21
   ATP + Thymidine -> ADP + DTMP + H+  (cytosol)
   Genes: SK141_RS04555

305. 5'-nucleotidase (dUMP) (NTD1), EC 3.1.3.5, 3.1.3.89
   DUMP + H2O -> Deoxyuridine + Phosphate  (cytosol)
   Genes: SK141_RS09110

306. Deoxyuridine kinase (ATP:Deoxyuridine) (DURIK1), EC 2.7.1.145, 2.7.1.21
   ATP + Deoxyuridine -> ADP + DUMP + H+  (cytosol)
   Genes: SK141_RS04555

307. Ribonucleoside-diphosphate reductase (ADP) (RNDR1), EC 1.17.4.1
   ADP + Reduced thioredoxin -> DADP + H2O + Oxidized thioredoxin  (cytosol)
   Genes: SK141_RS04680 and SK141_RS04685 and SK141_RS08785

308. Ribonucleoside-diphosphate reductase (GDP) (RNDR2), EC 1.17.4.1
   GDP + Reduced thioredoxin -> DGDP + H2O + Oxidized thioredoxin  (cytosol)
   Genes: SK141_RS04680 and SK141_RS04685 and SK141_RS08785

309. Deoxyguanylate kinase (dGMP:ATP) (DGK1), EC 2.7.4.12, 2.7.4.13, 2.7.4.8
   ATP + DGMP <-> ADP + DGDP  (cytosol)
   Genes: SK141_RS07610

310. Ribonucleoside-diphosphate reductase (CDP) (RNDR3), EC 1.17.4.1
   CDP + Reduced thioredoxin -> DCDP + H2O + Oxidized thioredoxin  (cytosol)
   Genes: SK141_RS04680 and SK141_RS04685 and SK141_RS08785

311. Cytidylate kinase (dCMP) (CYTK2), EC 2.7.4.13, 2.7.4.14, 2.7.4.25
   ATP + DCMP <-> ADP + DCDP  (cytosol)
   Genes: SK141_RS06340

312. Ribonucleoside-diphosphate reductase (UDP) (RNDR4), EC 1.17.4.1
   Reduced thioredoxin + UDP -> DUDP + H2O + Oxidized thioredoxin  (cytosol)
   Genes: SK141_RS04680 and SK141_RS04685 and SK141_RS08785

313. Choline phosphate cytididyltransferase (CHLPCTD), EC 2.7.7.15
   Choline phosphate + CTP + H+ -> CDPcholine + Diphosphate  (cytosol)
   Genes: SK141_RS04755

314. 5'-nucleotidase (GMP) (NTD9), EC 3.1.3.5
   GMP + H2O -> Guanosine + Phosphate  (cytosol)
   Genes: SK141_RS09110

315. Uridine kinase  ATPUridine (URIK1), EC 2.7.1.213, 2.7.1.48
   ATP + Uridine -> ADP + H+ + UMP  (cytosol)
   Genes: SK141_RS03395

316. Uridine kinase (GTP:Uridine) (URIK2), EC 2.7.1.48
   GTP + Uridine -> GDP + H+ + UMP  (cytosol)
   Genes: SK141_RS03395

317. Uridine kinase (ITP:Uridine) (URIK3), EC 2.7.1.48
   ITP + Uridine -> H+ + IDP + UMP  (cytosol)
   Genes: SK141_RS03395

318. Nucleoside diphosphate kinase  ATPIDP (NDPK9), EC 2.7.4.6
   ATP + IDP <-> ADP + ITP  (cytosol)
   Genes: SK141_RS08300

319. ITP:cytidine 5'-phosphotransferase (ITCY), EC 2.7.1.48
   Cytidine + ITP -> CMP + H+ + IDP  (cytosol)
   Genes: SK141_RS03395

320. Farnesyltranstransferase (FRTT), EC 2.5.1.29
   Farnesyl diphosphate + Isopentenyl diphosphate -> Geranylgeranyl diphosphate + Diphosphate  (cytosol)
   Genes: SK141_RS03410

321. Octaprenyl pyrophosphate synthase (OCTDPS), EC 2.5.1.90
   Farnesyl diphosphate + 5 Isopentenyl diphosphate -> All-trans-Octaprenyl diphosphate + 5 Diphosphate  (cytosol)
   Genes: SK141_RS03410

322. Deoxyribokinase (DRBK), EC 2.7.1.15
   ATP + Deoxyribose <-> 2-Deoxy-D-ribose 5-phosphate + ADP + H+  (cytosol)

323. S-ribosylhomocysteine cleavage enzyme (RHCCE), EC 4.4.1.21
   S-Ribosyl-L-homocysteine -> 4,5-dihydroxy-2,3-pentanedione + L-Homocysteine  (cytosol)
   Genes: SK141_RS08050

324. Glycine Cleavage System (GLYCL), EC 1.4.4.2, 1.8.1.4, 2.1.2.10
   Glycine + NAD+ + 5,6,7,8-Tetrahydrofolate -> CO2 + 5,10-Methylenetetrahydrofolate + NADH + Ammonium  (cytosol)
   Genes: SK141_RS04250

325. 5,10-methylenetetrahydrofolate reductase (NADH) (MTHFR2), EC 1.5.1.20
   2 H+ + 5,10-Methylenetetrahydrofolate + NADH -> 5-Methyltetrahydrofolate + NAD+  (cytosol)
   Genes: SK141_RS07500

326. Methylenetetrahydrofolate dehydrogenase (NADP) (MTHFD), EC 1.5.1.5
   5,10-Methylenetetrahydrofolate + NADP+ <-> 5,10-Methenyltetrahydrofolate + NADPH  (cytosol)
   Genes: SK141_RS02345

327. Glycine hydroxymethyltransferase, reversible (GHMT2r), EC 2.1.2.1
   Glycine + H2O + 5,10-Methylenetetrahydrofolate -> L-Serine + 5,6,7,8-Tetrahydrofolate  (cytosol)
   Genes: SK141_RS04530

328. L-serine deaminase (SERD_L), EC 4.3.1.15, 4.3.1.17, 4.3.1.19
   L-Serine -> Ammonium + Pyruvate  (cytosol)
   Genes: SK141_RS08960 and SK141_RS08965

329. Chorismate mutase (CHORM), EC 5.4.99.5
   Chorismate -> Prephenate  (cytosol)
   Genes: SK141_RS05600

330. Prephenate dehydrogenase (PPND), EC 1.3.1.12
   NAD+ + Prephenate -> 3-(4-Hydroxyphenyl)pyruvate + CO2 + NADH  (cytosol)
   Genes: SK141_RS02660

331. Prephenate dehydratase (PPNDH), EC 4.2.1.51, 4.2.1.91
   H+ + Prephenate -> CO2 + H2O + Phenylpyruvate  (cytosol)
   Genes: SK141_RS02680

332. Triokinase (TRIOK), EC 2.7.1.28
   ATP + D-Glyceraldehyde -> ADP + Glyceraldehyde 3-phosphate + H+  (cytosol)
   Genes: SK141_RS04175

333. Glucose 6-phosphate dehydrogenase (G6PDH2r), EC 1.1.1.363, 1.1.1.49
   D-Glucose 6-phosphate + NADP+ <-> 6-phospho-D-glucono-1,5-lactone + H+ + NADPH  (cytosol)
   Genes: SK141_RS03865

334. 6-phosphogluconolactonase (PGL), EC 3.1.1.31
   6-phospho-D-glucono-1,5-lactone + H2O -> 6-Phospho-D-gluconate + H+  (cytosol)
   Genes: SK141_RS04875

335. Phosphogluconate dehydrogenase (GND), EC 1.1.1.351, 1.1.1.44
   6-Phospho-D-gluconate + NADP+ -> CO2 + NADPH + D-Ribulose 5-phosphate  (cytosol)
   Genes: SK141_RS07980

336. Phosphoglucomutase (PGMT), EC 5.4.2.2, 5.4.2.5, 5.4.2.8
   D-Glucose 1-phosphate <-> D-Glucose 6-phosphate  (cytosol)
   Genes: SK141_RS04055

337. Nucleoside-diphosphate kinase (ATP:GDP) (NDPK1), EC 2.7.4.6
   ATP + GDP <-> ADP + GTP  (cytosol)
   Genes: SK141_RS08300

338. Nucleoside-diphosphate kinase (ATP:UDP) (NDPK2), EC 2.7.4.6
   ATP + UDP <-> ADP + UTP  (cytosol)
   Genes: SK141_RS08300

339. Galactose 1 phosphate uridylyltransferase (GALT), EC 2.7.7.10, 2.7.7.64
   Alpha-D-Galactose 1-phosphate + H+ + UTP -> Diphosphate + UDPgalactose  (cytosol)
   Genes: SK141_RS06990

340. UDPglucose 4-epimerase (UDPG4E), EC 5.1.3.2
   UDPglucose <-> UDPgalactose  (cytosol)
   Genes: SK141_RS06355

341. CTP synthase  NH3 (CTPS1), EC 6.3.4.2
   ATP + Ammonium + UTP -> ADP + CTP + 2 H+ + Phosphate  (cytosol)
   Genes: SK141_RS01710

342. UTP-glucose-1-phosphate uridylyltransferase (irreversible) (GALUi), EC 2.7.7.64, 2.7.7.9
   D-Glucose 1-phosphate + H+ + UTP -> Diphosphate + UDPglucose  (cytosol)
   Genes: SK141_RS00605

343. hexose-1-phosphate uridylyltransferase (GALT_1)
   Alpha-D-Galactose 1-phosphate + UDPglucose -> D-Glucose 1-phosphate + UDPgalactose  (cytosol)
   Genes: SK141_RS06990

344. Glucose-1-phosphate adenylyltransferase (GLGC), EC 2.7.7.27
   ATP + D-Glucose 1-phosphate + H+ -> ADPglucose + Diphosphate  (cytosol)
   Genes: SK141_RS04100

345. Glycogen synthase (ADPGlc) (GLCS1), EC 2.4.1.21
   ADPglucose -> ADP + Glycogen + H+  (cytosol)
   Genes: SK141_RS04110

346. 1,4-alpha-glucan branching enzyme (glycogen -> bglycogen) (GLBRAN2), EC 2.4.1.18
   Glycogen <-> Branching glycogen  (cytosol)
   Genes: SK141_RS04095

347. Glycogen phosphorylase (GLCP)
   Glycogen + Phosphate -> D-Glucose 1-phosphate  (cytosol)
   Genes: SK141_RS00540

348. Maltodextrin phosphorylase (maltopentaose) (MLTP1), EC 2.4.1.1
   Maltopentaose + Phosphate <-> D-Glucose 1-phosphate + Maltotetraose  (cytosol)
   Genes: SK141_RS00540

349. Maltodextrin phosphorylase (maltohexaose) (MLTP2), EC 2.4.1.1
   Maltohexaose + Phosphate <-> D-Glucose 1-phosphate + Maltopentaose  (cytosol)
   Genes: SK141_RS00540

350. Maltodextrin phosphorylase (maltoheptaose) (MLTP3), EC 2.4.1.1
   Maltoheptaose + Phosphate <-> D-Glucose 1-phosphate + Maltohexaose  (cytosol)
   Genes: SK141_RS00540

351. Amylomaltase (maltohexaose) (AMALT4), EC 2.4.1.25
   Maltose + Maltohexaose -> D-Glucose + Maltoheptaose  (cytosol)
   Genes: SK141_RS00535

352. Hexokinase (D-glucose:ATP) (HEX1), EC 2.7.1.1, 2.7.1.2
   ATP + D-Glucose -> ADP + D-Glucose 6-phosphate + H+  (cytosol)
   Genes: SK141_RS05970

353. Amylomaltase (maltopentaose) (AMALT3), EC 2.4.1.25
   Maltose + Maltopentaose -> D-Glucose + Maltohexaose  (cytosol)
   Genes: SK141_RS00535

354. Amylomaltase (maltotetraose) (AMALT2), EC 2.4.1.25
   Maltose + Maltotetraose -> D-Glucose + Maltopentaose  (cytosol)
   Genes: SK141_RS00535

355. Maltodextrin phosphorylase (maltotetraose) (MLTP0_3)
   Maltotetraose + Phosphate -> D-Glucose 1-phosphate + Maltotriose  (cytosol)
   Genes: SK141_RS00540

356. Amylomaltase (maltotriose) (AMALT1), EC 2.4.1.25
   Maltose + Maltotriose -> D-Glucose + Maltotetraose  (cytosol)
   Genes: SK141_RS00535

357. Maltodextrin phosphorylase (maltotriose) (MLTP0_2)
   Maltotriose + Phosphate -> D-Glucose 1-phosphate + Maltose  (cytosol)
   Genes: SK141_RS00540

358. Maltodextrin phosphorylase (maltose) (MLTP0_1)
   Maltose + Phosphate -> D-Glucose 1-phosphate + D-Glucose  (cytosol)
   Genes: SK141_RS00540

359. Adenylate kinase (ADK1), EC 2.7.4.3
   AMP + ATP <-> 2 ADP  (cytosol)
   Genes: SK141_RS08495

360. Nicotinamidase (NNAM), EC 3.5.1.19
   H2O + Nicotinamide -> Nicotinate + Ammonium  (cytosol)
   Genes: SK141_RS01930

361. Orotidine-5'-phosphate decarboxylase (OMPDC), EC 4.1.1.23
   H+ + Orotidine 5'-phosphate -> CO2 + UMP  (cytosol)
   Genes: SK141_RS02075

362. Thiaminase (TMN), EC 3.5.99.2
   H2O + Thiamin -> 4-Amino-5-hydroxymethyl-2-methylpyrimidine + 4-Methyl-5-(2-hydroxyethyl)-thiazole + H+  (cytosol)
   Genes: SK141_RS02125

363. Hydroxymethylpyrimidine kinase (ATP) (HMPK1), EC 2.7.1.49
   4-Amino-5-hydroxymethyl-2-methylpyrimidine + ATP -> 4-Amino-2-methyl-5-phosphomethylpyrimidine + ADP + H+  (cytosol)
   Genes: SK141_RS01885

364. Phosphomethylpyrimidine kinase (PMPK), EC 2.7.4.7
   4-Amino-2-methyl-5-phosphomethylpyrimidine + ATP -> 2-Methyl-4-amino-5-hydroxymethylpyrimidine diphosphate + ADP  (cytosol)
   Genes: SK141_RS01885 or SK141_RS02145

365. Thiamine-phosphate diphosphorylase (TMPPP), EC 2.5.1.3
   2-Methyl-4-amino-5-hydroxymethylpyrimidine diphosphate + 4-Methyl-5-(2-phosphoethyl)-thiazole + H+ -> Diphosphate + Thiamin monophosphate  (cytosol)
   Genes: SK141_RS02140

366. Hydroxyethylthiazole kinase (HETZK), EC 2.7.1.50
   4-Methyl-5-(2-hydroxyethyl)-thiazole + ATP -> 4-Methyl-5-(2-phosphoethyl)-thiazole + ADP + H+  (cytosol)
   Genes: SK141_RS02135

367. Arbutin 6-phosphate glucohydrolase (AB6PGH), EC 3.2.1.86
   Arbutin 6-phosphate + H2O -> D-Glucose 6-phosphate + Hydroquinone  (cytosol)
   Genes: SK141_RS02180

368. 6-phospho-beta-glucosidase (6PHBG), EC 3.2.1.86
   H2O + Salicin 6-phosphate -> 2-(Hydroxymethyl)phenol + D-Glucose 6-phosphate  (cytosol)
   Genes: SK141_RS02180

369. Homoserine dehydrogenase (NADPH) (HSDy), EC 1.1.1.3
   L-Homoserine + NADP+ <-> L-Aspartate 4-semialdehyde + H+ + NADPH  (cytosol)
   Genes: SK141_RS02725

370. Aspartate-semialdehyde dehydrogenase (ASAD), EC 1.2.1.11
   L-Aspartate 4-semialdehyde + NADP+ + Phosphate <-> 4-Phospho-L-aspartate + H+ + NADPH  (cytosol)
   Genes: SK141_RS04575

371. Homoserine kinase (HSK), EC 2.7.1.39
   ATP + L-Homoserine -> ADP + H+ + O-Phospho-L-homoserine  (cytosol)
   Genes: SK141_RS02730

372. Threonine synthase (THRS), EC 4.2.3.1
   H2O + O-Phospho-L-homoserine -> Phosphate + L-Threonine  (cytosol)
   Genes: SK141_RS00745

373. L-threonine deaminase (THRD_L), EC 4.3.1.19
   L-Threonine -> 2-Oxobutanoate + Ammonium  (cytosol)
   Genes: SK141_RS08110

374. Aspartate racemase (ASPR), EC 5.1.1.13
   D-Aspartate <-> L-Aspartate  (cytosol)
   Genes: SK141_RS02905 or SK141_RS02925

375. Aspartate kinase (ASPK), EC 2.7.2.4
   L-Aspartate + ATP -> 4-Phospho-L-aspartate + ADP  (cytosol)
   Genes: SK141_RS07860

376. Argininosuccinate synthase (ARGSS), EC 6.3.4.5
   L-Aspartate + ATP + L-Citrulline -> AMP + N(omega)-(L-Arginino)succinate + H+ + Diphosphate  (cytosol)
   Genes: SK141_RS08930

377. Asparagine synthetase (ASNS2), EC 6.3.1.1, 6.3.5.4
   L-Aspartate + ATP + Ammonium -> AMP + L-Asparagine + H+ + Diphosphate  (cytosol)
   Genes: SK141_RS01215

378. L-asparaginase (ASNN), EC 3.5.1.1, 3.5.1.38, 3.5.5.4
   L-Asparagine + H2O -> L-Aspartate + Ammonium  (cytosol)
   Genes: SK141_RS01095

379. Superoxide dismutase (SPODM), EC 1.15.1.1
   2 H+ + 2 Superoxide anion -> Hydrogen peroxide + O2  (cytosol)
   Genes: SK141_RS03030

380. Glutathione oxidoreductase (GTHOr), EC 1.8.1.7
   Oxidized glutathione + H+ + NADPH -> 2 Reduced glutathione + NADP+  (cytosol)
   Genes: SK141_RS03145 Closed in the default model.

381. Pantothenate kinase (PNTK), EC 2.7.1.33
   ATP + (R)-Pantothenate -> D-4'-Phosphopantothenate + ADP + H+  (cytosol)
   Genes: SK141_RS03180

382. 3-isopropylmalate dehydratase (IPPMIa), EC 4.2.1.33
   3-Carboxy-2-hydroxy-4-methylpentanoate <-> 2-Isopropylmaleate + H2O  (cytosol)
   Genes: SK141_RS03490 and SK141_RS03495

383. Riboflavin kinase (RBFK), EC 2.7.1.26
   ATP + Riboflavin -> ADP + FMN + H+  (cytosol)
   Genes: SK141_RS03535

384. FMN adenylyltransferase (FMNAT), EC 2.7.7.2
   ATP + FMN + H+ -> FAD + Diphosphate  (cytosol)
   Genes: SK141_RS03535

385. GTP diphosphokinase (GTPDPK), EC 2.7.6.5
   ATP + GTP -> AMP + Guanosine 3'-diphosphate 5'-triphosphate + H+  (cytosol)
   Genes: SK141_RS07450 or SK141_RS04005

386. NAD kinase (NADK), EC 2.7.1.23
   ATP + NAD+ -> ADP + H+ + NADP+  (cytosol)
   Genes: SK141_RS04010

387. Enolase (ENO), EC 4.2.1.11
   D-Glycerate 2-phosphate <-> H2O + Phosphoenolpyruvate  (cytosol)
   Genes: SK141_RS04135

388. Dihydroxyacetone phosphotransferase (DHAPT), EC 2.7.1.121
   Dihydroxyacetone + Phosphoenolpyruvate -> Dihydroxyacetone phosphate + Pyruvate  (cytosol)
   Genes: SK141_RS04185 and SK141_RS04190 and SK141_RS04195

389. Pyruvate kinase (PYK), EC 2.7.1.40
   ADP + H+ + Phosphoenolpyruvate -> ATP + Pyruvate  (cytosol)
   Genes: SK141_RS05000

390. Phosphoenolpyruvate carboxylase (PPC), EC 4.1.1.31
   CO2 + H2O + Phosphoenolpyruvate -> H+ + Oxaloacetate + Phosphate  (cytosol)
   Genes: SK141_RS05085

391. 6-phospho-beta-galactosidase (6PGALSZ)
   H2O + Lactose-6-phosphate -> D-Galactose 6-phosphate + D-Glucose  (cytosol)
   Genes: SK141_RS04695

392. Galactose-6-phosphate isomerase (GAL6PI)
   D-Galactose 6-phosphate <-> D-Tagatose 6-phosphate  (cytosol)
   Genes: SK141_RS04730 and SK141_RS04725

393. Phosphofructokinase (PFK_2), EC 2.7.1.11, 2.7.1.144, 2.7.1.56
   ATP + D-Tagatose 6-phosphate -> ADP + H+ + D-Tagatose 1,6-biphosphate  (cytosol)
   Genes: SK141_RS04720 or SK141_RS05005

394. ADPribose diphosphatase (ADPRDP), EC 3.6.1.13
   ADPribose + H2O -> AMP + 2 H+ + Alpha-D-Ribose 5-phosphate  (cytosol)
   Genes: SK141_RS04810

395. L-alanine dehydrogenase (ALAD_L), EC 1.4.1.1
   L-Alanine + H2O + NAD+ -> H+ + NADH + Ammonium + Pyruvate  (cytosol)
   Genes: SK141_RS05360

396. Fructose-1-phosphate kinase (FRUK), EC 2.7.1.56
   ATP + D-Fructose 1-phosphate -> ADP + D-Fructose 1,6-bisphosphate + H+  (cytosol)
   Genes: SK141_RS05750

397. NADH peroxidase (NADHPO), EC 1.11.1.1
   Hydrogen peroxide + H+ + NADH -> 2 H2O + NAD+  (cytosol)
   Genes: SK141_RS05860 Closed in the default model.

398. Inorganic diphosphatase (PPA), EC 3.6.1.1
   H2O + Diphosphate -> H+ + 2 Phosphate  (cytosol)
   Genes: SK141_RS06130

399. Cytidylate kinase (CMP) (CYTK1), EC 2.7.4.14, 2.7.4.25
   ATP + CMP <-> ADP + CDP  (cytosol)
   Genes: SK141_RS06340

400. Alanine racemase (ALAR), EC 5.1.1.1
   L-Alanine <-> D-Alanine  (cytosol)
   Genes: SK141_RS06610

401. D-alanine-D-alanine ligase (reversible) (ALAALAr), EC 6.3.2.4
   2 D-Alanine + ATP <-> ADP + D-Alanyl-D-alanine + H+ + Phosphate  (cytosol)
   Genes: SK141_RS06525

402. Acyl-carrier protein synthase (ACPS1), EC 2.7.8.7
   Apoprotein + CoA -> Acyl carrier protein + H+ + Adenosine 3',5'-bisphosphate  (cytosol)
   Genes: SK141_RS06615

403. 3',5'-bisphosphate nucleotidase (BPNT), EC 3.1.3.7, 3.1.3.97
   H2O + Adenosine 3',5'-bisphosphate -> AMP + Phosphate  (cytosol)
   Genes: SK141_RS05610

404. Biotin acetyl CoA carboxylase ligase (BACCL), EC 6.2.1.11, 6.3.4.10, 6.3.4.11
   ATP + Biotin + H+ -> Biotinyl 5 AMP + Diphosphate  (cytosol)
   Genes: SK141_RS07130

405. Thiamine diphosphokinase (TMDPK), EC 2.7.6.2
   ATP + Thiamin -> AMP + H+ + Thiamine diphosphate  (cytosol)
   Genes: SK141_RS01165

406. Trehalose-6-phosphate hydrolase (TRE6PH), EC 3.2.1.122, 3.2.1.93
   H2O + Alpha,alpha'-Trehalose 6-phosphate -> D-Glucose 6-phosphate + D-Glucose  (cytosol)
   Genes: SK141_RS01425

407. HCO3 equilibration reaction (HCO3E), EC 4.2.1.1
   CO2 + H2O <-> H+ + Bicarbonate  (cytosol)
   Genes: SK141_RS00130

408. Galactosamine-6-phosphate isomerase (ACGAL6PI)
   N Acetyl D galactosamine 6 phosphate C8H16NO9P -> D-Tagatose 6-phosphate  (cytosol)
   Genes: SK141_RS00300

409. A galactosidase  stachyose (GALS4), EC 3.2.1.22, 3.2.1.26
   H2O + Stachyose -> D-Galactose + Raffinose  (cytosol)
   Genes: SK141_RS07120

410. Aldose 1 epimerase (GALM)
   D-Galactose <-> Alpha D galactose  (cytosol)
   Genes: SK141_RS00310

411. Galactokinase (GALK2)
   Alpha D galactose + ATP -> ADP + Alpha-D-Galactose 1-phosphate + H+  (cytosol)
   Genes: SK141_RS06995

412. Raffinose galactohydrolase (RAFGH), EC 3.2.1, 3.2.1.22
   H2O + Raffinose -> D-Galactose + Sucrose  (cytosol)
   Genes: SK141_RS07120

413. Sucrose phosphorylase (SUCP)
   Phosphate + Sucrose -> D-Fructose + D-Glucose 1-phosphate  (cytosol)
   Genes: SK141_RS07100

414. Isomaltulose synthase (ISOMS), EC 5.4.99.11
   Palatinose <-> Sucrose  (cytosol)

415. Ribosylnicotinamide kinase (RNMK), EC 2.7.1.22
   ATP + N Ribosylnicotinamide -> ADP + H+ + NMN  (cytosol)
   Genes: SK141_RS09190

416. Nicotinamide-nucleotide adenylyltransferase (NMNAT), EC 2.7.7.1, 2.7.7.18
   ATP + H+ + NMN -> NAD+ + Diphosphate  (cytosol)
   Genes: SK141_RS07680

417. Choline kinase (CHOLK), EC 2.7.1.32
   ATP + Choline -> ADP + Choline phosphate + H+  (cytosol)
   Genes: SK141_RS04765

418. 5'-nucleotidase (CMP) (NTD4), EC 3.1.3.5, 3.1.3.91
   CMP + H2O -> Cytidine + Phosphate  (cytosol)
   Genes: SK141_RS09110

419. Cytidine deaminase (CYTD), EC 3.5.4.5
   Cytidine + H2O + H+ -> Ammonium + Uridine  (cytosol)
   Genes: SK141_RS03205

420. ATP:cytidine 5'-phosphotransferase (CYTDK1), EC 2.7.1.213, 2.7.1.48
   ATP + Cytidine -> ADP + CMP + H+  (cytosol)
   Genes: SK141_RS03395

421. Cytidine kinase (GTP) (CYTDK2), EC 2.7.1.213, 2.7.1.48
   Cytidine + GTP -> CMP + GDP + H+  (cytosol)
   Genes: SK141_RS03395

422. 5'-nucleotidase (dCMP) (NTD3), EC 3.1.3.5, 3.1.3.89
   DCMP + H2O -> Deoxycytidine + Phosphate  (cytosol)
   Genes: SK141_RS09110

423. Deoxycytidine deaminase (DCYTD), EC 3.5.4.5
   Deoxycytidine + H2O + H+ -> Deoxyuridine + Ammonium  (cytosol)
   Genes: SK141_RS03205

424. 5'-nucleotidase (dGMP) (NTD8), EC 3.1.3.5, 3.1.3.89
   DGMP + H2O -> Deoxyguanosine + Phosphate  (cytosol)
   Genes: SK141_RS09110

425. 5'-nucleotidase (AMP) (NTD7), EC 3.1.3.5
   AMP + H2O -> Adenosine + Phosphate  (cytosol)
   Genes: SK141_RS09110

426. 5'-nucleotidase (dAMP) (NTD6), EC 3.1.3.5, 3.1.3.89
   DAMP + H2O -> Deoxyadenosine + Phosphate  (cytosol)
   Genes: SK141_RS09110

427. 3-isopropylmalate dehydrogenase (IPMD), EC 1.1.1.85
   3-Carboxy-2-hydroxy-4-methylpentanoate + NAD+ -> 3-Carboxy-4-methyl-2-oxopentanoate + H+ + NADH  (cytosol)
   Genes: SK141_RS03485

428. 2-Oxo-4-methyl-3-carboxypentanoate decarboxylation (OMCDC), EC 1.1.1.85
   3-Carboxy-4-methyl-2-oxopentanoate + H+ -> 4-Methyl-2-oxopentanoate + CO2  (cytosol)

429. 6-phospho-beta-glucosidase (BGLA1)
   6-Phospho-beta-D-glucosyl-(1,4)-D-glucose + H2O -> D-Glucose 6-phosphate + D-Glucose  (cytosol)
   Genes: SK141_RS02180

430. ATP maintenance requirement (ATPM), EC 3.6.1.15, 3.6.1.3, 3.6.1.5
   ATP + H2O -> ADP + H+ + Phosphate  (cytosol)

431. Ferroxidase (FEROc), EC 1.16.3.1
   4 Fe2+ + 4 H+ + O2 -> 4 Iron (Fe3+) + 2 H2O  (cytosol)
   Genes: SK141_RS01860

432. Fe2+:NAD+ oxidoreductase (FERNAD)
   NAD+ + 2 Fe2+ + H+ <-> NADH + 2 Iron (Fe3+)  (cytosol)

433. L-lactate oxidase (LACOX)
   L-Lactate + O2 -> Hydrogen peroxide + Pyruvate  (cytosol)
   Genes: SK141_RS02105

434. Maltose 6 phosphate phosphatase (MALT6PP)
   H2O + Maltose 6'-phosphate -> Maltose + Phosphate  (cytosol)
   Genes: SK141_RS02295

435. arabinose isomerase (ARAI), EC 5.3.1.4, 5.3.1.5
   Arabinose <-> L-Ribulose  (cytosol)
   Genes: SK141_RS02185

436. L-ribulokinase (L-ribulose) (RBK_L1), EC 2.7.1.16
   ATP + L-Ribulose -> ADP + H+ + L-Ribulose 5-phosphate  (cytosol)

437. L-ribulose-phosphate 4-epimerase (RBP4E), EC 5.1.3.4
   L-Ribulose 5-phosphate -> D-Xylulose 5-phosphate  (cytosol)
   Genes: SK141_RS01160

438. Xylose isomerase (XYLI1), EC 5.3.1.5
   D-Xylose <-> D-Xylulose  (cytosol)

439. Xylulokinase (XYLK), EC 2.7.1.17
   ATP + D-Xylulose -> ADP + H+ + D-Xylulose 5-phosphate  (cytosol)

440. A-galactosidase (melibiose) (GALS3), EC 3.2.1.22
   H2O + Melibiose -> D-Galactose + D-Glucose  (cytosol)
   Genes: SK141_RS07120

441. Lyxose isomerase (LYXI), EC 5.3.1.-
   Lyxose -> Xylulose  (cytosol)

442. L-xylulokinse (XYLK2), EC 2.7.1.53
   ATP + Xylulose -> ADP + H+ + D-Xylulose 5-phosphate  (cytosol)

443. Dihydroxyacetone kinase (DHAK), EC 2.7.1.29
   ATP + Dihydroxyacetone -> ADP + Dihydroxyacetone phosphate + H+  (cytosol)

444. 5,6,7,8-Tetrahydrofolate:NAD+ oxidoreductase (THFOR1), EC 1.5.1.3
   Folate + 2 NADPH + 2 H+ -> 5,6,7,8-Tetrahydrofolate + 2 NADP+  (cytosol)
   Genes: SK141_RS07480 or SK141_RS06335